Organism: Saccharomyces cerevisiae S288C
EC: 3.1.3.77

Function
Bifunctional enzyme that catalyzes the enolization of 2,3-diketo-5-methylthiopentyl-1-phosphate (DK-MTP-1-P) into the intermediate 2-hydroxy-3-keto-5-methylthiopentenyl-1-phosphate (HK-MTPenyl-1-P), which is then dephosphorylated to form the acireductone 1,2-dihydroxy-3-keto-5-methylthiopentene (DHK-MTPene).

Reactions catalysed
Water + 5-(Methylthio)-2,3-dioxopentyl phosphate => Hydrogen Ion + Phosphate + 1,2-Dihydroxy-3-keto-5-methylthiopentene

Enzyme or complex: 2,3-dioxomethiopentane-1-phosphate enolase/phosphatase (UTR4, UniProt P32626)